Organism: Xanthomonas campestris pv. campestris (strain B100)

Member: Fructose-1,6-bisphosphatase class 1, gene fbp (xcc-b100_0105), UniProt B0RLK6, EC 3.1.3.11
  beta-D-fructose 1,6-bisphosphate + H2O = beta-D-fructose 6-phosphate + phosphate [RHEA:11064]
  Cofactors: Mg(2+)
  Location: Cytoplasm
  Evidence for the pathway: by sequence model
Member: Glucose-6-phosphate isomerase, gene pgi (xcc-b100_2492), UniProt B0RTT8, EC 5.3.1.9
  alpha-D-glucose 6-phosphate = beta-D-fructose 6-phosphate [RHEA:11816]
  Location: Cytoplasm
  Function: Catalyzes the reversible isomerization of glucose-6-phosphate to fructose-6-phosphate.
  Evidence for the pathway: by sequence model

Pathway: gluconeogenesis (carbohydrate biosynthesis) in Xanthomonas campestris pv. campestris (strain B100).
